Data on one enzyme class from the literature (BRENDA)

Natural substrates and products:
- oleoyl-[acyl-carrier protein] + reduced acceptor + O2 -> (4Z,9Z)-octadec-4,9-dienoyl-[acyl-carrier protein] + acceptor + H2O; Hedera helix [Whittle 2005]
- palmitoleoyl-[acyl-carrier protein] + reduced acceptor + O2 -> (4Z,9Z)-hexadec-4,9-dienoyl-[acyl-carrier protein] + acceptor + H2O; Hedera helix [Whittle 2005]
- palmitoyl-[acyl-carrier protein] + reduced acceptor + O2 -> (4Z)-hexadec-4-enoyl-[acyl-carrier protein] + acceptor + H2O; Coriandrum sativum, Hedera helix, Thunbergia alata [Mi 2005, Whittle 2005, Suh 1999, Cahoon 1994, Cahoon 1992]
- stearoyl-[acyl-carrier protein] + reduced acceptor + O2 -> ? (desaturation occurs at the DELTA9 position); Hedera helix [Whittle 2005]

KM:
- 0.0015 mM for palmitoyl-[acyl-carrier protein] (pH and temperature not specified in the publication); Hedera helix [Whittle 2005]
- 0.0015 mM for stearoyl-[acyl-carrier protein] (pH and temperature not specified in the publication); Hedera helix [Whittle 2005]
- 0.002 mM for oleoyl-[acyl-carrier protein] (pH and temperature not specified in the publication); Hedera helix [Whittle 2005]
- 0.0021 mM for palmitoleoyl-[acyl-carrier protein] (pH and temperature not specified in the publication); Hedera helix [Whittle 2005]

kcat:
- 0.004 s-1 for oleoyl-[acyl-carrier protein] (pH and temperature not specified in the publication); Hedera helix [Whittle 2005]
- 0.048 s-1 for palmitoleoyl-[acyl-carrier protein] (pH and temperature not specified in the publication); Hedera helix [Whittle 2005]
- 0.17 s-1 for stearoyl-[acyl-carrier protein] (pH and temperature not specified in the publication); Hedera helix [Whittle 2005]
- 0.25 s-1 for palmitoyl-[acyl-carrier protein] (pH and temperature not specified in the publication); Hedera helix [Whittle 2005]

Source tissue:
- endosperm; Coriandrum sativum, Thunbergia alata [Mi 2005, Suh 1999, Cahoon 1994, Cahoon 1992]
- seed; Hedera helix, Thunbergia alata, Coriandrum sativum [Whittle 2005, Suh 1999]

Subunits:
- x * 36000, SDS-PAGE; Coriandrum sativum [Cahoon 1994]

Molecular weight:
- 36000 Da (x * 36000, SDS-PAGE); Coriandrum sativum [Cahoon 1994]

Cloning:
- expressed in Arabidopsis thaliana; Coriandrum sativum [Mi 2005]
- expressed in Escherichia coli BL21 cells and leaf discs of Nicotiana tabacum; Coriandrum sativum [Cahoon 1992]
- expressed in Escherichia coli BL21 DE3 Gold cells and in Arabidopsis thaliana; Hedera helix [Whittle 2005]
- expressed in Nicotiana tabacum cells; Coriandrum sativum [Cahoon 1994]

Purification:
- Poros 20 CM column chromatography and G-300SW gel filtration; Hedera helix [Whittle 2005]

Enzyme: EC 1.14.19.11: acyl-[acyl-carrier-protein] 4-desaturase.
Synonyms: 4PAD, A9-palmitoyl-ACP desaturase, DELTA4-16:0-ACP desaturase, DELTA4-palmitoyl-ACP desaturase, DELTA4-palmitoyl-acyl carrier protein desaturase, DELTA4-palmitoyl-[acyl carrier protein] desaturase, palmitoyl-[acyl-carrier-protein] 4-desaturase
MetaCyc pathways: petroselinate biosynthesis
Protein:
- Thunbergia alata [Suh 1999]
- English ivy; Hedera helix [Whittle 2005]
- P32063; Coriandrum sativum [Mi 2005, Suh 1999, Cahoon 1994, Cahoon 1992]
Names used:
- 4PAD; Coriandrum sativum [Mi 2005]
- A9-palmitoyl-ACP desaturase; Coriandrum sativum [Cahoon 1994]
- DELTA4-16:0-ACP desaturase; Hedera helix [Whittle 2005]
- DELTA4-palmitoyl-[acyl carrier protein] desaturase; Coriandrum sativum [Mi 2005, Cahoon 1992]
- DELTA4-palmitoyl-ACP desaturase; Coriandrum sativum, Thunbergia alata [Mi 2005, Suh 1999]
- DELTA4-palmitoyl-acyl carrier protein desaturase; Coriandrum sativum [Cahoon 1994]

References:
[Mi 2005] Mi, J.; Jeong, S.; Kim, J.; Suh, M. Genomic structures and characterization of the 5'-flanking regions of acyl carrier protein and DELTA4-palmitoyl-ACP desaturase genes from Coriandrum sativum (2005), Biochim. Biophys. Acta, 1730, 235-244.
[Whittle 2005] Whittle, E.; Cahoon, E.; Subrahmanyam, S.; Shanklin, J. A multifunctional acyl-acyl carrier protein desaturase from Hedera helix L. (English ivy) can synthesize 16- and 18-carbon monoene and diene products (2005), J. Biol. Chem., 280, 28169-28176.
[Suh 1999] Suh, M.; Schultz, D.; Ohlrogge, J. Isoforms of acyl carrier protein involved in seed-specific fatty acid synthesis (1999), Plant J., 17, 679-688.
[Cahoon 1994] Cahoon, E.; Ohlrogge, J. Metabolic evidence for the involvement of a DELTA4-palmitoyl-acyl carrier protein desaturase in petroselinic acid synthesis in coriander endosperm and transgenic tobacco cells (1994), Plant Physiol., 104, 827-837.
[Cahoon 1992] Cahoon, E.; Shanklin, J.; Ohlrogge, J. Expression of a coriander desaturase results in petroselinic acid production in transgenic tobacco (1992), Proc. Natl. Acad. Sci. USA, 89, 11184-11188.